A drug

Properties:
* Formula: C20H25ClN2O5
* Exact mass: 408.1452
* Mol weight: 408.87

Efficacy:
* Antihypertensive, Vasodilator, Calcium channel blocker

Targets:
* CACNA1-L

Pathways of the targets:
* Calcium signaling pathway (hsa04020)
* Cardiac muscle contraction (hsa04260)
* Adrenergic signaling in cardiomyocytes (hsa04261)
* Vascular smooth muscle contraction (hsa04270)

Metabolism:
* Enzyme: CYP3A4

Class:
* Cardiovascular agent
* DG01575  Calcium channel blocker
* DG01496  Calcium channel L type blocker
* DG03231  Antihypertensive
* DG01928  Dihydropyridine calcium channel blocker
* Metabolizing enzyme substrate
* DG01633  CYP3A/CYP3A4 substrate
* DG02913  CYP3A4 substrate

This drug is Amlodipine (USP/INN).
KEGG drug D07450
Also called: Norvasc (TN)

Classification:
* Anatomical Therapeutic Chemical (ATC) classification > C CARDIOVASCULAR SYSTEM > C08 CALCIUM CHANNEL BLOCKERS > C08C SELECTIVE CALCIUM CHANNEL BLOCKERS WITH MAINLY VASCULAR EFFECTS > C08CA Dihydropyridine derivatives > C08CA01 Amlodipine
* Drug groups > Cardiovascular agent > DG01575  Calcium channel blocker > DG01496  Calcium channel L type blocker > DG00322  Amlodipine
* Drug groups > Cardiovascular agent > DG03231  Antihypertensive > DG01928  Dihydropyridine calcium channel blocker > DG00322  Amlodipine
* Drug groups > Metabolizing enzyme substrate > DG01633  CYP3A/CYP3A4 substrate > DG02913  CYP3A4 substrate > DG00322  Amlodipine
* Target-based classification of drugs > Ion channels > Voltage-gated ion channels > Calcium channels > CACNA1-L
* Drug metabolizing enzymes and transporters [br08309.html] > Drug metabolizing enzymes

Comment:
* Dihydropyridine derivative
* Same as: C06825
* ATC code: C08CA01
* Chemical structure group: DG00322
* Product (DG00322): D00615<JP/US> D11881<US>
* Product (mixture): D10805<JP> D11069<US>

Cross-references:
* CAS: 88150-42-9
* PubChem: 51091781
* ChEBI: 2668
* LigandBox: D07450
* J-GLOBAL: J33.383B
